# N1-Acetylspermidine
KEGG compound C00612

## Properties
- Formula: C9H21N3O
- Exact mass: 187.1685
- Mol weight: 187.28

## Reactions
- N1-Acetylspermidine + Oxygen + H2O <=> Putrescine + 3-Acetamidopropanal + Hydrogen peroxide (R09074, EC 1.5.3.13, 1.5.3.17)

## Cross-references
- PubChem: 3886
- PDB-CCD: HLG[PDBj]
- NIKKAJI: J354.012J
